Curated chemical-gene interactions, Comparative Toxicogenomics Database
Organism: Homo sapiens

The compound analog results in increased activity of protein:
- CASP3, CASP8, CASP9 (PMID 15863893)

The compound analog results in decreased expression of protein:
- BAX, XIAP (PMID 15863893)

The compound analog affects the localization of protein:
- CYCS, DIABLO (PMID 15863893)

The compound results in decreased activity of protein:
- SLCO1B3 (PMID 38761881)

Interactions in context:
- the compound analog results in increased cleavage of and affects the localization of BID protein (PMID 15863893)

Compound: echinocystic acid (MeSH C022999)
